Ortholog: abscission/NoCut checkpoint regulator
KEGG ortholog K24778
Symbol: ZFYVE19, ANCHR

[Diseases]
* Progressive familial intrahepatic cholestasis (H00624)

[Functional classification]
* KEGG Orthology (KO) > Brite Hierarchies > Protein families: genetic information processing > DNA repair and recombination proteins
* DNA repair and recombination proteins > Eukaryotic type > Check point factors > Other check point factors

[Genes in model organisms]
* Homo sapiens (human): ZFYVE19
* Mus musculus (house mouse): Zfyve19
* Drosophila melanogaster (fruit fly): CG15602
* Rattus norvegicus (rat): Zfyve19
* Danio rerio (zebrafish): zfyve19

[References]
* Chinwalla V et al. A t(11;15) fuses MLL to two different genes, AF15q14 and a novel gene MPFYVE on chromosome 15. Oncogene 22:1400-10 (2003) doi:10.1038/sj.onc.1206273
